Data on one enzyme class from the literature (BRENDA) (part 1 of 3)
Reaction: geranylgeranyl diphosphate + protein-cysteine = S-geranylgeranyl-protein + diphosphate
Natural substrates and products in Homo sapiens: reduction in RabGGT function can be sufficient to induce cancer cell lines to undergo p53-independent apoptosis [Lackner 2005]; geranylgeranyl diphosphate + protein-cysteine -> S-geranylgeranyl-protein + diphosphate (the enzyme catalyzes posttranslational modification of proteins, the farnesyl moieties attached to the substrates are directly involved in protein-protein interactions as well as in protein-membrane interactions) [Maurer-Stroh 2003]; geranylgeranyl diphosphate + Rab -> S-geranylgeranyl-Rab + diphosphate (His6- and gluthathione S-transferase-tagged Rab proteins such as canine Rab1a, human Rab27a, Rab5a, Rab18, Rab6a, Rab13, and mouse Rab23) [Baron 2009]; unlike the other prenyltransferases, farnesyl-transferase and geranylgeranyl-transferase I (GGTaseI), RabGGTase does not rely on a consensus sequence such as the CAAX box, but instead has delegated substrate recognition to a third protein, the Rab escort protein (REP) [Koehnke 2013]
Substrates and products in Homo sapiens: geranylgeranyl diphosphate + protein-cysteine -> S-geranylgeranyl-protein + diphosphate (GDP-bound form of Rab3 is preferred substrate of enzyme) [Johannes 1996]; the C-terminal cysteines of Rab3a contribute to the interaction with enzyme [Johannes 1996]; geranylgeranyl diphosphate + protein-cysteine -> S-geranylgeranyl-protein + diphosphate (substrate motif: carboxy-terminal motifs such as -CC, -CXC, -CCX, -CCXX, -CCXXX, or CXXX) [Maurer-Stroh 2003]; geranylgeranyl diphosphate + protein-cysteine -> S-geranylgeranyl-protein + diphosphate [Baron 2008]; (2E,6E,10Z)-3,7,11-trimethyl-12-[(7-nitro-2,1,3-benzoxadiazol-4-yl)amino]dodeca-2,6,10-trien-1-yl diphosphate + Rab7 GTPase -> (2E,6E,10Z)-3,7,11-trimethyl-12-[(7-nitro-2,1,3-benzoxadiazol-4-yl)amino]dodeca-2,6,10-trien-1-yl-Rab7 GTPase + diphosphate (in vitro prenylation assay with 4 microM Rab7 wild type or mutants, 6 mircoM Rab escort protein, 6 microM enzyme, 50 mM HEPES buffer, pH 7.2, containing 50 mM NaCl, 5 mM dithioerythritol, 2 mM MgCl2, and 10 mircoM GDP, 25°C, 50 microM of the geranylgeranyl diphosphate analogue (3,7,11-trimethyl-12-(7-nitro-benzo[1,2,5]oxadiazo-4-ylamino)-dodeca-2,6,10-triem-1) diphosphate, end-point assay with 6 microM Rab7 wild type or mutants, 10 microM Rab escort protein, 6 microM enzyme in the same buffer mixture, and 40 microM (3,7,11-trimethyl-12-(7-nitro-benzo[1,2,5]oxadiazo-4-ylamino)-dodeca-2,6,10-triem-1) diphosphate, 1.5 hours at 25°C) [Wu 2009]; (3,7,11-trimethyl-12-(7-nitrobenzo[1,2,5]oxadiazo-4-ylamino)-dodeca-2,6,19-trien-1) diphosphate + Rab7 -> (3,7,11-trimethyl-12-(7-nitrobenzo[1,2,5]oxadiazo-4-ylamino)-dodeca-2,6,19-trien-1)-Rab7 + diphosphate (geranylgeranyl diphosphate analogue and Rab7 as substrates in the presence of Rab escort protein, in vitro inhibition assays) [Tan 2009]; biotinylated geranyl diphosphate + EYFP-Rab7 -> S-biotin-geranyl-Rab7 + diphosphate (COS-7 cells are transfected with EYFP-Rab7 fusion protein and incubated with inhibitors, cells lysed after 24 h, clarified supernatant incubated in biotinylated geranyl diphosphate (geranylgeranyl diphosphate substrate analogue), recombinant RabGGTase and Rab escort protein, in vivo inhibitor studies) [Tan 2009]
Activators (+) in Homo sapiens: Rab escort protein (RGGT increases the ability of Rab escort protein to extract endogenous prenylated Rabs from membranes in vitro by stabilizing a soluble Rab escort protein-RGGT-geranylgeranylated Rab complex) [Baron 2008]; Rab escort protein (REP, unlike the other prenyltransferases, farnesyl-transferase and geranylgeranyl-transferase I (GGTaseI), RabGGTase does not rely on a consensus sequence such as the CAAX box, but instead has delegated substrate recognition to a third protein, the Rab escort protein) [Koehnke 2013]
Inhibitors (-) in Homo sapiens: 2-hydroxy-2-phosphono-3-pyridin-3-yl-propionic acid (3-PEHPC, weak inhibitor, 100% activity remain with concentrations up to 1 microM inhibitor and substrate Rab1a, with 10 microM inhibitor about 60% activity remain, with 100 microM and more inhibitor the activity falls to 30% and below) [Baron 2009]; 2-hydroxy-3-imidazo[1,2-a]pyridin-3-yl-2-phosphonopropionic acid ((+)-3-IPEHPC, the (+)-enantiomer is selective towards the enzyme and more potent than the (-)-enantiomer, mixed type inhibitor with respect to geranylgeranyl diphosphate, uncompetitive inhibitor with respect to Rab substrate, 25fold more potent than 2-hydroxy-2-phosphono-3-pyridin-3-yl-propionic acid, with 1 microM inhibitor activity falls to about 50%, with 10 microM inhibitor and more activity falls below 20%) [Baron 2009]; methyl N-undecanoyl-L-tyrosyl-L-histidyl-L-tyrosinate (class III inhibitors (comprising a lipophilic N-terminus and an amine or N-heterocycle containing a C-terminal amide)) [Tan 2009]; peptidic library based on the farnesyl transferase inhibitor pepticinnamin E, a natural tripeptide from Streptomyces OH-4652 [Tan 2009]; N-([[2-(benzyloxy)benzyl]oxy]carbonyl)-D-histidyl-L-tyrosyl-L-phenylalanine (class I inhibitors (compounds possessing a free carboxylic or hydroxamic acid at the C-terminus and lipophilic N-termini)) [Tan 2009]; N-([[2-(benzyloxy)benzyl]oxy]carbonyl)-L-histidyl-L-tyrosyl-L-phenylalanine (class I inhibitors (compounds possessing a free carboxylic or hydroxamic acid at the C-terminus and lipophilic N-termini)) [Tan 2009]; N-butanoyl-L-histidyl-L-phenylalanyl-N-methyl-N-[2-(pyridin-2-yl)ethyl]-L-tyrosinamide (class III inhibitors (comprising a lipophilic N-terminus and an amine or N-heterocycle containing a C-terminal amide)) [Tan 2009]; N-octanoyl-L-histidyl-L-phenylalanyl-N-methyl-N-[2-(pyridin-2-yl)ethyl]-L-tyrosinamide (class III inhibitors (comprising a lipophilic N-terminus and an amine or N-heterocycle containing a C-terminal amide)) [Tan 2009]; N-pentadecanoyl-L-histidyl-L-phenylalanyl-N-methyl-N-[2-(pyridin-2-yl)ethyl]-L-tyrosinamide (class III inhibitors (comprising a lipophilic N-terminus and an amine or N-heterocycle containing a C-terminal amide)) [Tan 2009]; N-undecanoyl-L-histidyl-L-histidyl-N-(4-aminobutyl)-L-tyrosinamide (class III inhibitors (comprising a lipophilic N-terminus and an amine or N-heterocycle containing a C-terminal amide)) [Tan 2009]; N-undecanoyl-L-histidyl-L-histidyl-N-methyl-N-[2-(pyridin-2-yl)ethyl]-L-tyrosinamide (class III inhibitors (comprising a lipophilic N-terminus and an amine or N-heterocycle containing a C-terminal amide), not cytotoxic to COS-7 cells, fluorescence titration reveals competitive inhibition) [Tan 2009]
Inhibitors (-) in Homo sapiens: N-undecanoyl-L-histidyl-L-phenylalanyl-N-methyl-N-[2-(pyridin-2-yl)ethyl]-L-tyrosinamide (class III inhibitors (comprising a lipophilic N-terminus and an amine or N-heterocycle containing a C-terminal amide), not cytotoxic to COS-7 cells, fluorescence titration reveals partial competitive inhibition which points to a different binding site) [Tan 2009]; N-undecanoyl-L-histidyl-L-phenylalanyl-N-[2-(pyridin-2-yl)ethyl]-L-tyrosinamide (class III inhibitors (comprising a lipophilic N-terminus and an amine or N-heterocycle containing a C-terminal amide)) [Tan 2009]; N-undecanoyl-L-tyrosyl-L-histidyl-N-(4-aminobutyl)-L-tyrosinamide (class III inhibitors (comprising a lipophilic N-terminus and an amine or N-heterocycle containing a C-terminal amide)) [Tan 2009]; N-undecanoyl-L-tyrosyl-L-histidyl-N-methyl-N-[2-(pyridin-2-yl)ethyl]-L-tyrosinamide (class III inhibitors (comprising a lipophilic N-terminus and an amine or N-heterocycle containing a C-terminal amide), not cytotoxic to COS-7 cells, fluorescence titration reveals competitive inhibition) [Tan 2009]; N-[(2,5-dimethyl-1,3-oxazol-4-yl)carbonyl]glycyl-L-phenylalanyl-1-trityl-L-histidine (class II inhibitors (combining a heterocyclic ring system at the N-terminus with a free carboxylate at the C-terminus)) [Tan 2009]; N-[(2,5-dimethyl-1,3-oxazol-4-yl)carbonyl]glycyl-L-phenylalanyl-L-histidine (class II inhibitors (combining a heterocyclic ring system at the N-terminus with a free carboxylate at the C-terminus)) [Tan 2009]; N-[(2-phenyl-1,3-oxazol-4-yl)carbonyl]-1-trityl-L-histidylglycyl-L-histidine (class II inhibitors (combining a heterocyclic ring system at the N-terminus with a free carboxylate at the C-terminus)) [Tan 2009]; N-[(2-phenyl-1,3-oxazol-4-yl)carbonyl]-1-trityl-L-histidylglycyl-L-phenylalanine (class II inhibitors (combining a heterocyclic ring system at the N-terminus with a free carboxylate at the C-terminus)) [Tan 2009]; N-[(2-phenyl-1,3-oxazol-4-yl)carbonyl]-L-histidylglycyl-1-trityl-L-histidine (class II inhibitors (combining a heterocyclic ring system at the N-terminus with a free carboxylate at the C-terminus), not cytotoxic to COS-7 cells, fluorescence titration reveals competitive inhibition) [Tan 2009]; N-[(2-phenyl-1,3-oxazol-4-yl)carbonyl]-L-histidylglycyl-L-histidine (class II inhibitors (combining a heterocyclic ring system at the N-terminus with a free carboxylate at the C-terminus)) [Tan 2009]; N-[(2-phenyl-1,3-oxazol-4-yl)carbonyl]glycyl-L-phenylalanyl-1-(tert-butoxycarbonyl)-L-histidine (class II inhibitors (combining a heterocyclic ring system at the N-terminus with a free carboxylate at the C-terminus)) [Tan 2009]
Inhibitors (-) in Homo sapiens: N-[(2-phenyl-1,3-oxazol-4-yl)carbonyl]glycyl-L-phenylalanyl-1-benzyl-L-histidine (class II inhibitors (combining a heterocyclic ring system at the N-terminus with a free carboxylate at the C-terminus)) [Tan 2009]; N-[(2-phenyl-1,3-oxazol-4-yl)carbonyl]glycyl-L-phenylalanyl-1-trityl-L-histidine (class II inhibitors (combining a heterocyclic ring system at the N-terminus with a free carboxylate at the C-terminus)) [Tan 2009]; N-[(2-phenyl-1,3-oxazol-4-yl)carbonyl]glycyl-L-phenylalanyl-L-histidine (class II inhibitors (combining a heterocyclic ring system at the N-terminus with a free carboxylate at the C-terminus)) [Tan 2009]; N-[(2-phenyl-1,3-oxazol-4-yl)carbonyl]histidylglycyl-L-phenylalanine (class II inhibitors (combining a heterocyclic ring system at the N-terminus with a free carboxylate at the C-terminus)) [Tan 2009]; N-[(2E)-3-(biphenyl-4-yl)prop-2-enoyl]-D-histidyl-L-tyrosyl-L-tyrosine (class I inhibitors (compounds possessing a free carboxylic or hydroxamic acid at the C-terminus and lipophilic N-termini)) [Tan 2009]; N-[(2E)-3-[2-[(1Z)-pent-1-en-1-yl]phenyl]prop-2-enoyl]-D-histidyl-L-tyrosyl-D-phenylalanine (class I inhibitors (compounds possessing a free carboxylic or hydroxamic acid at the C-terminus and lipophilic N-termini)) [Tan 2009]; N-[(benzyloxy)carbonyl]-D-tyrosyl-L-phenylalanyl-L-tyrosine (class I inhibitors (compounds possessing a free carboxylic or hydroxamic acid at the C-terminus and lipophilic N-termini), fluorescence titration reveals competitive inhibition) [Tan 2009]; N-[(benzyloxy)carbonyl]-L-histidyl-N-methyl-L-phenylalanyl-L-tyrosine (class I inhibitors (compounds possessing a free carboxylic or hydroxamic acid at the C-terminus and lipophilic N-termini), fluorescence titration reveals competitive inhibition) [Tan 2009]; N-[(benzyloxy)carbonyl]-L-histidyl-N-methyl-L-phenylalanyl-N-hydroxy-D-tyrosinamide (class I inhibitors (compounds possessing a free carboxylic or hydroxamic acid at the C-terminus and lipophilic N-termini)) [Tan 2009]; N-[(benzyloxy)carbonyl]-L-histidyl-N-methyl-L-phenylalanyl-N-hydroxy-L-tryptophanamide (class I inhibitors (compounds possessing a free carboxylic or hydroxamic acid at the C-terminus and lipophilic N-termini), not cytotoxic to COS-7 cells) [Tan 2009]; N-[(benzyloxy)carbonyl]-L-histidyl-N-methyl-L-phenylalanyl-N-hydroxy-L-tyrosinamide (class I inhibitors (compounds possessing a free carboxylic or hydroxamic acid at the C-terminus and lipophilic N-termini), not cytotoxic to COS-7 cells) [Tan 2009]
Inhibitors (-) in Homo sapiens: N-[3-(4-pentylphenyl)propanoyl]-D-histidyl-N-methyl-L-phenylalanyl-L-phenylalanine (class I inhibitors (compounds possessing a free carboxylic or hydroxamic acid at the C-terminus and lipophilic N-termini)) [Tan 2009]; N-[3-(4-pentylphenyl)propanoyl]-D-tyrosyl-L-tyrosyl-L-phenylalanine (class I inhibitors (compounds possessing a free carboxylic or hydroxamic acid at the C-terminus and lipophilic N-termini)) [Tan 2009]; N-[4-(undecyloxy)benzoyl]-L-histidyl-L-histidyl-N-(4-aminobutyl)-L-histidinamide (class III inhibitors (comprising a lipophilic N-terminus and an amine or N-heterocycle containing a C-terminal amide)) [Tan 2009]; N-[4-(undecyloxy)benzoyl]-L-histidyl-L-histidyl-N-methyl-N-[2-(pyridin-2-yl)ethyl]-L-histidinamide (class III inhibitors (comprising a lipophilic N-terminus and an amine or N-heterocycle containing a C-terminal amide)) [Tan 2009]; N-[4-(undecyloxy)benzoyl]-L-histidyl-L-tyrosyl-N-[3-(1H-imidazol-1-yl)propyl]-L-phenylalaninamide (class III inhibitors (comprising a lipophilic N-terminus and an amine or N-heterocycle containing a C-terminal amide)) [Tan 2009]; N-[4-(undecyloxy)benzoyl]-L-tyrosyl-L-tyrosyl-N-(4-aminobutyl)-L-tyrosinamide (class III inhibitors (comprising a lipophilic N-terminus and an amine or N-heterocycle containing a C-terminal amide)) [Tan 2009]; N-[[2-(pyridin-3-yl)-1,3-thiazol-4-yl]carbonyl]glycyl-L-phenylalanyl-1-trityl-L-histidine (class II inhibitors (combining a heterocyclic ring system at the N-terminus with a free carboxylate at the C-terminus)) [Tan 2009]; N-[[2-(pyridin-3-yl)-1,3-thiazol-4-yl]carbonyl]glycyl-L-phenylalanyl-L-histidine (class II inhibitors (combining a heterocyclic ring system at the N-terminus with a free carboxylate at the C-terminus)) [Tan 2009]; N-[[2-(thiophen-2-yl)-1,3-thiazol-4-yl]carbonyl]glycyl-L-phenylalanyl-1-trityl-L-histidine (class II inhibitors (combining a heterocyclic ring system at the N-terminus with a free carboxylate at the C-terminus)) [Tan 2009]; N-[[2-(thiophen-2-yl)-1,3-thiazol-4-yl]carbonyl]glycyl-L-phenylalanyl-L-histidine (class II inhibitors (combining a heterocyclic ring system at the N-terminus with a free carboxylate at the C-terminus)) [Tan 2009]; (2-[(1-geranylgeranyl)-1H-1,2,3-triazol-4-yl]ethane-1,1-diyl)bis(phosphonate) (compound is able to induce cytotoxicity in human myeloma cells, IC50 value 1 mM) [Zhou 2013]; 2-fluoro-3-(1-methyl-1H-imidazol-5-yl)-2-phosphonopropanoic acid (compound inhibits isoform Rab11A, but not Rap1A/Rap1B prenylation in HeLa cells) [Joachimiak 2018]
Inhibitors (-) in Homo sapiens: 2-fluoro-3-(1H-imidazol-4(5)-yl)-2-phosphonopropanoic acid (compound inhibits isoform Rab11A, but not Rap1A/Rap1B prenylation in HeLa cells) [Joachimiak 2018]; 2-fluoro-3-(6-methylimidazo[1,2-a]pyridin-3-yl)-2-phosphonopropanoic acid (compound is an micromolar inhibitor of Rab11A prenylation, is inactive against Rap1A/Rap1B modification, and able to inhibit proliferation of HeLa cell line with IC50 value of 0.36 mM) [Kazmierczak 2017]; 2-fluoro-3-(6-phenylimidazo[1,2-a]pyridin-3-yl)-2-phosphonopropanoic acid (compound is an micromolar inhibitor of Rab11A prenylation, is inactive against Rap1A/Rap1B modification, and able to inhibit proliferation of HeLa cell line with IC50 value of 0.51 mM) [Kazmierczak 2017]; 3-(6-bromoimidazo[1,2-a]pyridin-3-yl)-2-fluoro-2-phosphonopropanoic acid (compound is an micromolar inhibitor of Rab11A prenylation, is inactive against Rap1A/Rap1B modification, and able to inhibit proliferation of HeLa cell line with IC50 value of 0.50 mM) [Kazmierczak 2017]; 3-(6-chloroimidazo[1,2-a]pyridin-3-yl)-2-fluoro-2-phosphonopropanoic acid (compound is an micromolar inhibitor of Rab11A prenylation, is inactive against Rap1A/Rap1B modification, and able to inhibit proliferation of HeLa cell line with IC50 value of 0.52 mM) [Kazmierczak 2017]
Ki in Homo sapiens: 0.005 mM for 2-hydroxy-2-phosphono-3-pyridin-3-yl-propionic acid (mixed-type inhibition with geranylgeranyl diphosphate 1 as variable substrate, 50 mM sodium HEPES, pH 7.2, 5 mM MgCl2, 1 mM Nonidet P-40, 1 mM dithioerythritol, 4 microM Rab1a, 50 nM enzyme, 20 min, 37°C) [Baron 2009]; 0.03356 mM for 2-hydroxy-2-phosphono-3-pyridin-3-yl-propionic acid (uncompetitive reaction with Rab1a as variable substrate, 50 mM sodium HEPES, pH 7.2, 5 mM MgCl2, 1 mM Nonidet P-40, 1 mM dithioerythritol, 5 microM geranylgeranyl diphosphate 1, 50 nM enzyme, 20 min, 37°C) [Baron 2009]; 0.0011 mM for N-undecanoyl-L-histidyl-L-histidyl-N-methyl-N-[2-(pyridin-2-yl)ethyl]-L-tyrosinamide (displacement titration) [Tan 2009]; 0.0028 mM for N-undecanoyl-L-tyrosyl-L-histidyl-N-methyl-N-[2-(pyridin-2-yl)ethyl]-L-tyrosinamide (displacement titration) [Tan 2009]; 0.0045 mM for N-[(benzyloxy)carbonyl]-L-histidyl-N-methyl-L-phenylalanyl-L-tyrosine (9 microM (3,7,11-trimethyl-12-(7-nitrobenzo[1,2,5]oxadiazo-4-ylamino)-dodeca-2,6,19-trien-1) diphosphate, 3 microM Rab7, 3 microM Rab escort protein, 400 nM enzyme) [Tan 2009]; 0.0045 mM for N-[(benzyloxy)carbonyl]-L-histidyl-N-methyl-L-phenylalanyl-L-tyrosine (displacement titration) [Tan 2009]; 0.0053 mM for N-[(2-phenyl-1,3-oxazol-4-yl)carbonyl]-L-histidylglycyl-1-trityl-L-histidine (displacement titration) [Tan 2009]; 0.0054 mM for N-undecanoyl-L-histidyl-L-phenylalanyl-N-methyl-N-[2-(pyridin-2-yl)ethyl]-L-tyrosinamide (displacement titration) [Tan 2009]; 0.0145 mM for N-[(benzyloxy)carbonyl]-L-histidyl-N-methyl-L-phenylalanyl-N-hydroxy-L-tyrosinamide (displacement titration) [Tan 2009]
IC50 in Homo sapiens: the inhibitory action of 2-hydroxy-2-phosphono-3-pyridin-3-yl-propionic acid with substrates Rab1a-CSC and Rab1a-CCS are not determined, and is not significant (IC50 > 2 mM) with the substrates Rab1a-CS, Rab1aSC, Rab27a-CVLS, Rab5a-CCQNI, Rab5a-CVLL, Rab13-CSLG (wild type), Rab18-CSVL (wild type), and Rab23-CSVP (wild type), and IC50 > 1.592 mM with Rab6a-CSC [Baron 2009]; 0.03185 mM for 2-hydroxy-2-phosphono-3-pyridin-3-yl-propionic acid (50 mM sodium HEPES, pH 7.2, 5 mM MgCl2, 1 mM Nonidet P-40, 1 mM dithioerythritol, 6 microM tritium-labelled geranylgeranyl diphosphate, 4 microM Rab1a-CC (wild type), 2 microM Rab escort protein 1, 50 nM enzyme, 20 min, 37°C) [Baron 2009]; 0.03268 mM for 2-hydroxy-2-phosphono-3-pyridin-3-yl-propionic acid (50 mM sodium HEPES, pH 7.2, 5 mM MgCl2, 1 mM Nonidet P-40, 1 mM dithioerythritol, 6 microM tritium-labelled geranylgeranyl diphosphate, 4 microM Rab27a-CGC (wild type), 2 microM Rab escort protein 1, 50 nM enzyme, 20 min, 37°C) [Baron 2009]; 0.04347 mM for 2-hydroxy-2-phosphono-3-pyridin-3-yl-propionic acid (50 mM sodium HEPES, pH 7.2, 5 mM MgCl2, 1 mM Nonidet P-40, 1 mM dithioerythritol, 6 microM tritium-labelled geranylgeranyl diphosphate, 4 microM Rab5a-CCSN (wild type), 2 microM Rab escort protein 1, 50 nM enzyme, 20 min, 37°C) [Baron 2009]; 0.86 mM for 2-hydroxy-2-phosphono-3-pyridin-3-yl-propionic acid (50 mM sodium HEPES, pH 7.2, 5 mM MgCl2, 1 mM Nonidet P-40, 1 mM dithioerythritol, 6 microM tritium-labelled geranylgeranyl diphosphate, 4 microM Rab5a-CCVLL, 2 microM Rab escort protein 1, 50 nM enzyme, 20 min, 37°C) [Baron 2009]; chemicals that cause an activity decrease of more than 70% at 100 microM are selected for inhibition studies [Tan 2009]; 0.0041 mM for N-[(benzyloxy)carbonyl]-D-tyrosyl-L-phenylalanyl-L-tyrosine (most potent of the class I inhibitors (compounds possessing a free carboxylic or hydroxamic acid at the C-terminus and lipophilic N-termini), 9 microM (3,7,11-trimethyl-12-(7-nitrobenzo[1,2,5]oxadiazo-4-ylamino)-dodeca-2,6,19-trien-1) diphosphate, 3 microM Rab7, 3 microM Rab escort protein, 400 nM enzyme) [Tan 2009]; 0.0052 mM for N-[(benzyloxy)carbonyl]-L-histidyl-N-methyl-L-phenylalanyl-N-hydroxy-L-tryptophanamide (class I inhibitors (compounds possessing a free carboxylic or hydroxamic acid at the C-terminus and lipophilic N-termini), 9 microM (3,7,11-trimethyl-12-(7-nitrobenzo[1,2,5]oxadiazo-4-ylamino)-dodeca-2,6,19-trien-1) diphosphate, 3 microM Rab7, 3 microM Rab escort protein, 400 nM enzyme) [Tan 2009]
IC50 in Homo sapiens: 0.009 mM for N-[(benzyloxy)carbonyl]-L-histidyl-N-methyl-L-phenylalanyl-N-hydroxy-L-tyrosinamide (class I inhibitors (compounds possessing a free carboxylic or hydroxamic acid at the C-terminus and lipophilic N-termini), 9 microM (3,7,11-trimethyl-12-(7-nitrobenzo[1,2,5]oxadiazo-4-ylamino)-dodeca-2,6,19-trien-1) diphosphate, 3 microM Rab7, 3 microM Rab escort protein, 400 nM enzyme) [Tan 2009]; 0.011 mM for N-[3-(4-pentylphenyl)propanoyl]-D-tyrosyl-L-tyrosyl-L-phenylalanine (class I inhibitors (compounds possessing a free carboxylic or hydroxamic acid at the C-terminus and lipophilic N-termini), 9 microM (3,7,11-trimethyl-12-(7-nitrobenzo[1,2,5]oxadiazo-4-ylamino)-dodeca-2,6,19-trien-1) diphosphate, 3 microM Rab7, 3 microM Rab escort protein, 400 nM enzyme) [Tan 2009]; 0.0136 mM for N-[(benzyloxy)carbonyl]-L-histidyl-N-methyl-L-phenylalanyl-N-hydroxy-D-tyrosinamide (class I inhibitors (compounds possessing a free carboxylic or hydroxamic acid at the C-terminus and lipophilic N-termini), 9 microM (3,7,11-trimethyl-12-(7-nitrobenzo[1,2,5]oxadiazo-4-ylamino)-dodeca-2,6,19-trien-1) diphosphate, 3 microM Rab7, 3 microM Rab escort protein, 400 nM enzyme) [Tan 2009]; 0.0152 mM for N-[(2E)-3-[2-[(1Z)-pent-1-en-1-yl]phenyl]prop-2-enoyl]-D-histidyl-L-tyrosyl-D-phenylalanine (class I inhibitors (compounds possessing a free carboxylic or hydroxamic acid at the C-terminus and lipophilic N-termini), 9 microM (3,7,11-trimethyl-12-(7-nitrobenzo[1,2,5]oxadiazo-4-ylamino)-dodeca-2,6,19-trien-1) diphosphate, 3 microM Rab7, 3 microM Rab escort protein, 400 nM enzyme) [Tan 2009]; 0.0156 mM for N-([[2-(benzyloxy)benzyl]oxy]carbonyl)-D-histidyl-L-tyrosyl-L-phenylalanine (class I inhibitors (compounds possessing a free carboxylic or hydroxamic acid at the C-terminus and lipophilic N-termini), 9 microM (3,7,11-trimethyl-12-(7-nitrobenzo[1,2,5]oxadiazo-4-ylamino)-dodeca-2,6,19-trien-1) diphosphate, 3 microM Rab7, 3 microM Rab escort protein, 400 nM enzyme) [Tan 2009]; 0.019 mM for N-[3-(4-pentylphenyl)propanoyl]-D-histidyl-N-methyl-L-phenylalanyl-L-phenylalanine (class I inhibitors (compounds possessing a free carboxylic or hydroxamic acid at the C-terminus and lipophilic N-termini), 9 microM (3,7,11-trimethyl-12-(7-nitrobenzo[1,2,5]oxadiazo-4-ylamino)-dodeca-2,6,19-trien-1) diphosphate, 3 microM Rab7, 3 microM Rab escort protein, 400 nM enzyme) [Tan 2009]; 0.0193 mM for N-([[2-(benzyloxy)benzyl]oxy]carbonyl)-L-histidyl-L-tyrosyl-L-phenylalanine (class I inhibitors (compounds possessing a free carboxylic or hydroxamic acid at the C-terminus and lipophilic N-termini), 9 microM (3,7,11-trimethyl-12-(7-nitrobenzo[1,2,5]oxadiazo-4-ylamino)-dodeca-2,6,19-trien-1) diphosphate, 3 microM Rab7, 3 microM Rab escort protein, 400 nM enzyme) [Tan 2009]
IC50 in Homo sapiens: 0.0227 mM for N-[(benzyloxy)carbonyl]-L-histidyl-N-methyl-L-phenylalanyl-L-tyrosine (class I inhibitors (compounds possessing a free carboxylic or hydroxamic acid at the C-terminus and lipophilic N-termini), 9 microM (3,7,11-trimethyl-12-(7-nitrobenzo[1,2,5]oxadiazo-4-ylamino)-dodeca-2,6,19-trien-1) diphosphate, 3 microM Rab7, 3 microM Rab escort protein, 400 nM enzyme) [Tan 2009]; 0.0227 mM for N-[(2E)-3-(biphenyl-4-yl)prop-2-enoyl]-D-histidyl-L-tyrosyl-L-tyrosine (class I inhibitors (compounds possessing a free carboxylic or hydroxamic acid at the C-terminus and lipophilic N-termini), 9 microM (3,7,11-trimethyl-12-(7-nitrobenzo[1,2,5]oxadiazo-4-ylamino)-dodeca-2,6,19-trien-1) diphosphate, 3 microM Rab7, 3 microM Rab escort protein, 400 nM enzyme) [Tan 2009]; 0.1 mM for (2-[(1-geranylgeranyl)-1H-1,2,3-triazol-4-yl]ethane-1,1-diyl)bis(phosphonate) (temperature not specified in the publication, pH not specified in the publication) [Zhou 2013]
KM in Homo sapiens: comparison of KM of Rab3a proteins [Johannes 1996]
Function in Homo sapiens: malfunction (overexpression of Rabs Rab5a, Rab7, and Rab27 is observed in various cancers, elevated levels of Rab25 in breast and ovarian cancer cells are reported to increase the aggressiveness of these cancers) [Tan 2009]; physiological function (attachment of geranylgeranyl isoprenoids to Rab guanine triphosphatases, which are key regulators in vesicular transport) [Tan 2009]; malfunction (underprenylation of RabGTPases causes choroideremia, which is a rare genetic disease, affecting 4% of theblind population. It is due to mutation/lack of activity of the Rab escort protein,REP, while the activity of the Rab geranylgeranyl-transferase itself is not implicated, overview) [Koehnke 2013]
Source tissue in Homo sapiens: brain [Johannes 1996]; breast cancer cell [Lackner 2005]; colonic cancer cell (adenocarcinoma of colon, significant overexpression of RabGGT-beta compared to normal tissue) [Lackner 2005]; kidney tumor cell [Lackner 2005]; lung cancer cell (large cell lung carcinomas, significant overexpression of RabGGT-beta compared to normal tissue) [Lackner 2005]; melanoma cell (significant overexpression of RabGGT-beta and Rab-GGT-alpha compared to normal tissue) [Lackner 2005]; ovary cancer cell (significant overexpression of RabGGT-beta and RabGGT-alpha compared to normal tissue) [Lackner 2005]; prostate cancer cell [Lackner 2005]; uterine cancer cell [Lackner 2005]; myeloma cell [Zhou 2013]; HeLa cell [Koehnke 2013, Kazmierczak 2017]
Variants in Homo sapiens: mutant Rab7 substrates with truncated C-terminal show that a lack of more than 3 residues leads to dramatic reduction in Rab prenylation efficiency of the enzyme, residual prenylation activity with 4-5 lacking residues, further reduction abolishes the ability of Rab7 to be an enzyme substrate [Wu 2009]; enzyme lacking the LRR- and Ig-domains for crystallization complexes [Tan 2009]
Subunits in Homo sapiens: heterodimer (2 * ?, computational model based on crystals of subcomplexes) [Wu 2009]
Crystal structure in Homo sapiens: enzyme-inhibitor complex with an engeneered enzyme lacking the LRR- and Ig-domains, complexes are prepared by soaking of co-crystallization, diffraction data collection at -173°C [Tan 2009]
Cloning in Homo sapiens: cloning of the beta subunit of enzyme by means of the yeast two-hybrid system [Johannes 1996]; expressed in Sf9 cells [Baron 2008]; expression in Sf9 cells with recombinant baculovirus [Baron 2009]
Purification in Homo sapiens: nickel-Sepharose affinity chromatography [Baron 2008, Baron 2009]
Application in Homo sapiens: medicine (RabGGT is a therapeutically relevant target for modulation of apoptosis) [Lackner 2005]

Enzyme: EC 2.5.1.60: protein geranylgeranyltransferase type II.
Class: Transferases > Transferring alkyl or aryl groups, other than methyl groups > Transferring alkyl or aryl groups, other than methyl groups (only sub-subclass identified to date)
Synonyms: geranylgeranyltransferase II, geranylgeranyltransferase type II, GGT2, GGTase-II, GGTaseII, PGGT-II, protein geranylgeranyltransferase type-II, Rab geranylgeranyl transferase, Rab geranylgeranyltransferase, Rab geranylgeranyltransferase type II, Rab GG transferase, Rab GGTase, RAB-GGT, RabGGT, RabGGTase, Rabggtb, REP/GGTase, RGGT
Protein in Homo sapiens: RABGGTB (P53611) [Johannes 1996]; studied in [Lackner 2005, Maurer-Stroh 2003, Baron 2008, Wu 2009, Baron 2009, Tan 2009, Zhou 2013, Koehnke 2013]; CHM (P24386) [Joachimiak 2018, Kazmierczak 2017]
Names used in Homo sapiens: Rab geranylgeranyl transferase [Lackner 2005, Baron 2008, Tan 2009]; RabGGT [Lackner 2005, Maurer-Stroh 2003]; geranylgeranyltransferase II [Maurer-Stroh 2003]; GGT2 [Maurer-Stroh 2003]; RGGT [Baron 2008, Baron 2009]; Rab geranylgeranyltransferase [Wu 2009]; RabGGTase [Wu 2009, Tan 2009, Koehnke 2013]; Rab geranylgeranyltransferase type II [Baron 2009]; GGTase-II [Tan 2009]; Rab geranylgeranyl-transferase [Koehnke 2013]; Chm [Kazmierczak 2017]; Rab proteins geranylgeranyltransferase component A 1 [Kazmierczak 2017]; Rab11a [Kazmierczak 2017]

References:
[Johannes 1996] Johannes, L.; Perez, F.; Laran-Chich, M.P.; Henry, J.P.; Darchen, F. Characterization of the interaction of the monomeric GTP-binding protein Rab3a with geranylgeranyl transferase II (1996), Eur. J. Biochem., 239, 362-368.
[Lackner 2005] Lackner, M.R.; Kindt, R.M.; Carroll, P.M.; Brown, K.; Cancilla, M.R.; Chen, C.; de Silva, H.; Franke, Y.; Guan, B.; Heuer, T.; Hung, T.; Keegan, K.; Lee, J.M.; Manne, V.; O'Brien, C.; Parry, D.; Perez-Villar, J.J.; Reddy, R.K.; Xiao, H.; Zhan, H.; Cockett, M.; Plowman, G.; Fitzgerald, K.; Costa, M.; Ross-Macdonald, P. Chemical genetics identifies Rab geranylgeranyl transferase as an apoptotic target of farnesyl transferase inhibitors (2005), Cancer Cell, 7, 325-336.
[Maurer-Stroh 2003] Maurer-Stroh, S.; Washietl, S.; Eisenhaber, F. Protein prenyltransferases (2003), Genome Biol., 4, 212.
[Baron 2008] Baron, R.A.; Seabra, M.C. Rab geranylgeranylation occurs preferentially via the pre-formed REP-RGGT complex and is regulated by geranylgeranyl pyrophosphate (2008), Biochem. J., 415, 67-75.
[Wu 2009] Wu, Y.W.; Goody, R.S.; Abagyan, R.; Alexandrov, K. Structure of the disordered C terminus of Rab7 GTPase induced by binding to the Rab geranylgeranyl transferase catalytic complex reveals the mechanism of Rab prenylation (2009), J. Biol. Chem., 284, 13185-13192.
[Baron 2009] Baron, R.A.; Tavare, R.; Figueiredo, A.C.; B?azewska, K.M.; Kashemirov, B.A.; McKenna, C.E.; Ebetino, F.H.; Taylor, A.; Rogers, M.J.; Coxon, F.P.; Seabra, M.C. Phosphonocarboxylates inhibit the second geranylgeranyl addition by Rab geranylgeranyl transferase (2009), J. Biol. Chem., 284, 6861-6868.
[Tan 2009] Tan, K.T.; Guiu-Rozas, E.; Bon, R.S.; Guo, Z.; Delon, C.; Wetzel, S.; Arndt, S.; Alexandrov, K.; Waldmann, H.; Goody, R.S.; Wu, Y.W.; Blankenfeldt, W. Design, synthesis, and characterization of peptide-based rab geranylgeranyl transferase inhibitors (2009), J. Med. Chem., 52, 8025-8037.
[Zhou 2013] Zhou, X.; Hartman, S.V.; Born, E.J.; Smits, J.P.; Holstein, S.A.; Wiemer, D.F. Triazole-based inhibitors of geranylgeranyltransferase II (2013), Bioorg. Med. Chem. Lett., 23, 764-766.
[Koehnke 2013] Koehnke, M.; Delon, C.; Hastie, M.L.; Nguyen, U.T.; Wu, Y.W.; Waldmann, H.; Goody, R.S.; Gorman, J.J.; Alexandrov, K. Rab GTPase prenylation hierarchy and its potential role in choroideremia disease (2013), PLoS ONE, 8, e81758.
[Joachimiak 2018] Joachimiak, L.; Marchwicka, A.; Gendaszewska-Darmach, E.; Blazewska, K.M. Synthesis and biological evaluation of imidazole-bearing alpha-phosphonocarboxylates as inhibitors of Rab geranylgeranyl transferase (RGGT) (2018), ChemMedChem, 13, 842-851 .
[Kazmierczak 2017] Kazmierczak, A.; Kusy, D.; Niinivehmas, S.P.; Gmach, J.; Joachimiak, L.; Pentikaeinen, O.T.; Gendaszewska-Darmach, E.; Blazewska, K.M. Identification of the privileged position in the imidazo[1,2-a]pyridine ring of phosphonocarboxylates for development of Rab geranylgeranyl transferase (RGGT) inhibitors (2017), J. Med. Chem., 60, 8781-8800 .